DXO (Homo sapiens): relations recorded in Comparative Toxicogenomics Database
Gene-to-gene relations here were derived automatically, often by joining two papers through a shared chemical. They need not mean that one gene acts on the other.

DXO is affected by 17beta-estradiol [PMID 18692832]; CGP 52608 [PMID 28238834]; CH-223191 [PMID 28655636]; Glyphosate [PMID 28711546]; Selenium [PMID 19244175]; Vitamin E [PMID 19244175]; bisphenol A [PMID 31601247]; cobalt dichloride [PMID 19320972]; doxorubicin [PMID 29803840]; fulvestrant [PMID 31601247]; lead(0) [PMID 19921347]; methotrexate [PMID 24449571]; ozone [PMID 35430440]; paracetamol [PMID 26690555]; progesterone [PMID 18692832]; sunitinib [PMID 31533062]; tunicamycin [PMID 22378314].
DXO is in a complex with RORA.